Reaction: S-adenosyl-L-methionine:D-cathine N-methyltransferase
KEGG reaction R08465

[Equation]
D-Cathine + S-Adenosyl-L-methionine <=> (+)-(1S,2S)-Pseudoephedrine + S-Adenosyl-L-homocysteine

[Compounds]
S-Adenosyl-L-methionine (C00019, C15H22N6O5S)
S-Adenosyl-L-homocysteine (C00021, C14H20N6O5S)
(+)-(1S,2S)-Pseudoephedrine (C02765, C10H15NO)
D-Cathine (C08300, C9H13NO)

[Substrate-product pairs]
S-Adenosyl-L-methionine / S-Adenosyl-L-homocysteine (RC00003)
(+)-(1S,2S)-Pseudoephedrine / D-Cathine (RC00190)

[Pathways]
Biosynthesis of various alkaloids (map00996)
Metabolic pathways (map01100)

[Enzymes]
(EC 2.1.1.-)
